# 10-Hydroxystrychnine
KEGG compound C22929

Properties:
  Formula: C21H22N2O3
  Exact mass: 350.1630
  Mol weight: 350.41

Reactions:
  Strychnine + [Reduced NADPH---hemoprotein reductase] + Oxygen <=> 10-Hydroxystrychnine + [Oxidized NADPH---hemoprotein reductase] + H2O (R13338, EC 1.14.14.189)
  10-Hydroxystrychnine + S-Adenosyl-L-methionine <=> beta-Colubrine + S-Adenosyl-L-homocysteine (R13339, EC 2.1.1.397)

Pathways:
  Indole alkaloid biosynthesis (map00901)
  Metabolic pathways (map01100)
  Biosynthesis of secondary metabolites (map01110)

Cross-references:
  CAS: 19894-24-7
  PubChem: 497620280
